ZNT5-ZNT6 proton-coupled zinc antiporter complex
Organism: Homo sapiens
Complex Portal accession: CPX-8361
Also called: SLC30A5-SLC30A6 zinc transporter complex
Assembly: Heterodimer

Proton-coupled zinc ion antiporter required for the entry of zinc into the lumen of organelles associated with the secretory pathway, thus regulating the folding and activation of a number of ecto-enzymes including alkaline phosphatases, such as ALPL (P05186) and ALPL (P05187), and enzymes involved in phosphatidylinositol glycan anchor biosynthesis. Also plays a role in the storage and secretion of insulin via the transport of zinc into secretory granules of pancreatic beta-cells.

Properties: ZNT5 contains a canonical tetrahedral zinc-transport site and is an operative zinc transporter. ZNT6 lacks two zinc-coordinating residues by hydrophobic residue substitutions and is therefore inactive as a zinc-transporter. ZNT5 recruits ZNT6 to the Golgi apparatus to form the complex.

Gene Ontology: antiporter activity (GO:0015297); zinc ion transmembrane transporter activity (GO:0005385); zinc ion binding (GO:0008270); transmembrane transporter complex (GO:1902495); zinc ion import into Golgi lumen (GO:1904257)

Components:
SLC30A6 (Zinc transporter 6, UniProt Q6NXT4), 1 copy
SLC30A5 (Proton-coupled zinc antiporter SLC30A5, UniProt Q8TAD4), 1 copy

Ligands: Zinc2+ (CHEBI:29105)
Rhea reactions: RHEA:72627
Evidence: physical interaction evidence used in manual assertion (ECO:0000353); intact:EBI-46451584
References: PMID 19759014, PMID 32179649